Pathway figure: Long-term culture on the biological characteristics and RNA profiles of human bone-marrow-derived mesenchymal stem cells
Paper: Effects of long-term culture on the biological characteristics and RNA profiles of human bone-marrow-derived mesenchymal stem cells. Shan Wang, et al. Mol Ther Nucleic Acids. 2021 Dec 3;26:557-574. PMC8479280, F6

Caption: ceRNA network of lncRNA-miRNA-mRNA interactions(A) Venn diagram showing the intersection of DE mRNAs and target mRNAs of DE miRNAs and the intersection of DE lncRNAs and target lncRNAs of DE miRNAs. (B and C) ceRNA regulatory network of lncRNA-miRNA-mRNA interactions. (D) Genes involved in the ceRNA network were clustered using KEGG pathway analysis. Squares indicate miRNAs, circles indicate coding genes, and rhombuses indicate lncRNAs. Red indicates upregulation, and blue indicates downregulation (P12/P4). Black arrows indicate the key lncRNAs.
